NAD(+) biosynthesis in Staphylococcus epidermidis (strain ATCC 12228 / FDA PCI 1200)

Class: Cofactor biosynthesis

Sub-pathway: deamido-NAD(+) from nicotinate D-ribonucleotide
Step 1 of 1: Probable nicotinate-nucleotide adenylyltransferase, gene nadD (SE_1280), UniProt Q8CSC1, EC 2.7.7.18
  nicotinate beta-D-ribonucleotide + ATP + H(+) = deamido-NAD(+) + diphosphate [RHEA:22860]
  Function: Catalyzes the reversible adenylation of nicotinate mononucleotide (NaMN) to nicotinic acid adenine dinucleotide (NaAD).
  Evidence for the pathway: by sequence model

Sub-pathway: NAD(+) from deamido-NAD(+) (ammonia route)
Step 1 of 1: NH(3)-dependent NAD(+) synthetase, gene nadE (SE_1596), UniProt Q8CNP1, EC 6.3.1.5
  deamido-NAD(+) + NH4(+) + ATP = AMP + diphosphate + NAD(+) + H(+) [RHEA:21188]
  Evidence for the pathway: by sequence model
